Myo-inositol biosynthesis in Drosophila melanogaster (Fruit fly)

Class: Polyol metabolism

Sub-pathway: myo-inositol from D-glucose 6-phosphate
Step 1 of 2: Inositol-3-phosphate synthase, gene Inos, UniProt O97477, EC 5.5.1.4
  D-glucose 6-phosphate = 1D-myo-inositol 3-phosphate [RHEA:10716] PMID:11121586
  Cofactors: NAD(+)
  Location: Cytoplasm
Step 2 of 2: Putative inositol monophosphatase 3, gene CG15743, UniProt Q9VYF2, EC 3.1.3.25
  a myo-inositol phosphate + H2O = myo-inositol + phosphate [RHEA:24056]
  Cofactors: Mg(2+)
  Location: Membrane; Single-pass membrane protein
